EC 1.14.13.181: 13-deoxydaunorubicin hydroxylase

Reaction catalysed:
- 13-deoxydaunorubicin + NADPH + O2 + H(+) = 13-dihydrodaunorubicin + NADP(+) + H2O
- 13-dihydrodaunorubicin + NADPH + O2 + H(+) = daunorubicin + NADP(+) + 2 H2O
Comments:
- The enzymes from the Gram-positive bacteria Streptomyces sp. C5 and Streptomyces peucetius show broad substrate specificity for structures based on an anthracycline aglycone, but have a strong preference for 4-methoxy anthracycline intermediates (13-deoxydaunorubicin and 13-dihydrodaunorubicin) over their 4-hydroxy analogs (13-deoxycarminomycin and 13-dihydrocarminomycin), as well as a preference for substrates hydroxylated at the C-13 rather than the C-14 position.
Class: Oxidoreductases (EC 1.-.-.-) > Acting on paired donors, with incorporation or reduction of molecular oxygen. The oxygen incorporated need not be derived from O2 (EC 1.14.-.-) > With NADH or NADPH as one donor, and incorporation of one atom of oxygen (EC 1.14.13.-)
Rhea reactions: daunorubicin + NADPH + O2 + H(+) = doxorubicin + NADP(+) + H2O (RHEA:15717); 13-dihydrodaunorubicin + NADPH + O2 + H(+) = daunorubicin + NADP(+) + 2 H2O (RHEA:37847); 13-deoxydaunorubicin + NADPH + O2 + H(+) = 13-dihydrodaunorubicin + NADP(+) + H2O (RHEA:37851)
Cofactors recorded on its proteins: heme (3)
Pathways recorded on its proteins:
- Antibiotic biosynthesis; daunorubicin biosynthesis (3)
- Antibiotic biosynthesis; carminomycin biosynthesis (3)
- Antibiotic biosynthesis; doxorubicin biosynthesis (1)

Swiss-Prot proteins (3 in 3 organisms):
- Streptomyces peucetius: doxA (Q9ZAU3)
- Streptomyces peucetius subsp. caesius: doxA (Q93MI2)
- Streptomyces sp. (strain C5): doxA (Q59971)
